Pathway figure: Simplified scheme of pathways and enzymes involved in the conversion of lignin-related aromatic compounds in fungi and/or bacteria towards central carbon metabolism
Paper: Cross-kingdom comparative genomics reveal the metabolic potential of fungi for lignin turnover in deadwood. Teeratas Kijpornyongpan, et al. Nat Ecol Evol. 2025 Jul 9;9(9). PMC12420386, F1
Possible Homo sapiens genes, matched automatically to the figure's text: MNX1, PRAL, PROC

Caption: Catabolic pathways are shown for common lignin-related aromatic compounds: non-methoxylated p-coumaric acid and 4-hydroxybenzoic acid (derived from H-type lignin), monomethoxylated ferulate and vanillate (derived from G-type lignin) and dimethoxylated syringic acid (derived from S-type lignin). Reference enzymes included in this study are indicated at each biochemical step and the enzymes lacking proxy IPR domains are marked with an asterisk. Reference enzymes involved in the conversion of phenylpropanoids74, salicylic acid75 and benzoic acid76, which are aromatic compounds derived from plants, were also included in this study (Supplementary Tables 6–9) but are not shown in this scheme to facilitate the visualization. IPR ID and IPR description for all the reference enzymes are included in Table 1. Additional details about these reference enzymes, including enzyme description, substrate specificity, associated microbial species, identified domains and the source publications, can be found in Supplementary Tables 6–10 and 12. Black boxes highlight the metabolites in the hydroxyquinol pathway, a recently proposed18 and validated pathway (down to βKA)21 for the catabolism of 4-hydroxybenzoic acid in WRF. Dashed lines indicate several reactions that are not considered in this study
